Pathway figure: Gpr17 signaling pathway following lysolecithin insult
Paper: Gpr17, a Player in Lysolecithin-Induced Demyelination, Oligodendrocyte Survival, and Differentiation. Maryam Sadat Seyedsadr, et al. J Neurosci. 2017 Mar 1;37(9):2273-2275. PMC6596841, F1
Automatic matches of the figure's words to Homo sapiens gene names (unchecked): GPR17, OLIG2, XAF1

Caption: Gpr17 signaling pathway following lysolecithin insult. The signaling pathway tracked in primary rat OPCs and differentiated oligodendrocytes (labeled as OL lineage cell) in vitro. Lysolecithin treatment increases Olig2 expression in oligodendrocytes via an unknown mechanism. Following this, Olig2 upregulates Gpr17 expression. Gpr17 activation leads to reduced intracellular cAMP levels with subsequent decrease in PKA activation. This in turn affects the expression of several downstream genes, including downregulation of c-Fos, which results in upregulation of Xaf1, a proapoptotic gene that leads to oligodendrocyte apoptosis. Furthermore, Epac1 is downregulated as a result of this signaling cascade, which leads to an inhibition of oligodendrocyte differentiation. Green represents the factors that are induced in this process. Red represents the elements that are inhibited.
